Reaction: (R)-carnitine (MNXM1105737) + propanoyl-CoA (MNXM1364266) = O-propanoyl-(R)-carnitine (MNXM1105887) + CoA (MNXM727276)
Mass and charge balanced.

The same reaction in each source database:
- BiGG: Coenzyme A + Propionyl-carnitine = L-Carnitine + Propanoyl-CoA
- BiGG: L-Carnitine + Propanoyl-CoA = Coenzyme A + Propionyl-carnitine
- MetaCyc: propanoyl-CoA + L-carnitine => O-propanoyl-L-carnitine + coenzyme A
- Rhea: propanoyl-CoA + (R)-carnitine = O-propanoyl-(R)-carnitine + CoA
- SABIO-RK: L-Carnitine + Propanoyl-CoA = Coenzyme A + O-Propanoylcarnitine
- ModelSEED: Propionyl-CoA + Carnitine = CoA + O-propanoyl-L-carnitine

Names: Production of propionylcarnitine; Carnitine O-aceyltransferase, mitochondrial; Carnitine O-aceyltransferase, peroxisomal; carnitine O-acetyltransferase
EC numbers: 2.3.1.7 (carnitine O-acetyltransferase)
Source identifiers: BiGG C30CPT1, BiGG CSNAT2m, BiGG CSNAT3x, MetaCyc RXN-18367, Rhea 44976, SABIO-RK 10184, ModelSEED rxn47686
MetaNetX MNXR190750
